Text mining of the figure suggests these Homo sapiens genes: GSK3B, APC, CDH1

Caption: Proposed mechanism of action of PPARγ ligands and p38 MAPK on transforming growth factor (TGF)-β1–induced β-catenin signaling in corneal fibroblasts. The left side of the panel illustrates a hypothetical resting state, where cytoplasmic levels of β-catenin are low because β-catenin exists primarily in its phosphorylated form. Phosphorylated (p) β-catenin is associated with a multiprotein complex that includes GSK3α/β, adenomatous polyposis coli (APC), Axin, and casein kinase (CK) 1, and is readily degraded via ubiquitin-mediated proteolysis. TGF-β1 stimulation of TGF-β receptor I/II (TGFRI/TGFRII) complexes and/or stimulation of Wnt receptors, such as Frizzle (Fz) and lipoprotein receptor–related proteins (LRPs), both activate the canonical Wnt/β-catenin signaling pathway, which appears to be a key regulator of α-smooth muscle actin (α-SMA), collagen 1 (COL1), and fibronectin (FN) synthesis. In the case of TGF-β1 stimulation, this appears to depend on phosphorylation of p38 MAPK, which induces phosphorylation of GSK3β, which prevents phosphorylation of β-catenin. This active (un-phosphorylated) β-catenin is able to travel into the nucleus and stimulate synthesis of profibrotic molecules (α-SMA, COL1, and FN). PPARγ ligands (red) inhibit TGF-β1–induced p38 MAPK activity, which blocks phosphorylation of GSK3β, decreasing levels of active (un-phosphorylated) β-catenin, and by consequence, blocking increased synthesis of α-SMA, COL1, and FN. cat, catenin.
Paper: Antifibrotic Actions of Peroxisome Proliferator-Activated Receptor γ Ligands in Corneal Fibroblasts Are Mediated by β-Catenin–Regulated Pathways. Kye-Im Jeon, et al. Am J Pathol. 2017 Aug;187(8):1660-1669. PMC5530905, F1
Pathway figure: Action of PPARG ligands and p38 MAPK on transforming growth factor (TGF)B1–induced Beta-catenin signaling in corneal fibroblasts
